iKS1317 (BioModels BIOMD0000001087): One carbon pool by folate
Organism: an unnamed organism
13 reactions and 11 genes.
The model assigns no subsystems; reactions are grouped by the KEGG pathway of their KEGG reaction, so a group may be only a fragment of its pathway.

- 7,8-Dihydrofolate + H+ + NADPH <-> NADP+ + 5,6,7,8-Tetrahydrofolate in the cytoplasm. dihydrofolate reductase (EC 1.5.1.3), no gene assigned.
- L-Serine + 5,6,7,8-Tetrahydrofolate -> Glycine + H2O + 5,10-Methylenetetrahydrofolate in the cytoplasm. glycine hydroxymethyltransferase (EC 2.1.2.1), encoded by glyA [SCO4837] or glyA [SCO5470] or SCO5364.
- 5,10-Methylenetetrahydrofolate + NADP+ <-> 5,10-Methenyltetrahydrofolate + NADPH in the cytoplasm. methylenetetrahydrofolate dehydrogenase (NADP) (EC 1.5.1.5), encoded by SCO4824.
- H2O + 5,10-Methenyltetrahydrofolate <-> 10-Formyltetrahydrofolate + H+ in the cytoplasm. methenyltetrahydrofolate cyclohydrolase (EC 3.5.4.9), encoded by SCO4824.
- 10-Formyltetrahydrofolate + H2O -> Formate + H+ + 5,6,7,8-Tetrahydrofolate in the cytoplasm. formyltetrahydrofolate deformylase (EC 3.5.1.10), encoded by purU [SCO4403].
- 10-Formyltetrahydrofolate + 5-Amino-1-(5-Phospho-D-ribosyl)imidazole-4-carboxamide <-> 5-Formamido-1-(5-phospho-D-ribosyl)imidazole-4-carboxamide + 5,6,7,8-Tetrahydrofolate in the cytoplasm. phosphoribosylaminoimidazolecarboxamide formyltransferase (EC 2.1.2.3), encoded by purH [SCO4814].
- 10-Formyltetrahydrofolate + N1-(5-Phospho-D-ribosyl)glycinamide <-> N2-Formyl-N1-(5-phospho-D-ribosyl)glycinamide + H+ + 5,6,7,8-Tetrahydrofolate in the cytoplasm. phosphoribosylglycinamide formyltransferase (EC 2.1.2.2), encoded by purN [SCO4813].
- S-Aminomethyldihydrolipoylprotein + H+ + 5,6,7,8-Tetrahydrofolate -> Dihydrolipoylprotein + 5,10-Methylenetetrahydrofolate + Ammonium in the cytoplasm. Aminomethyltransferase (EC 2.1.2.10), encoded by gcvT [SCO5472].
- 2 H+ + 5,10-Methylenetetrahydrofolate + NADH -> 5-Methyltetrahydrofolate + NAD+ in the cytoplasm. 5,10-methylenetetrahydrofolate reductase (NADH) (EC 1.5.1.20), encoded by SCO2103.
- 5-Methyltetrahydrofolate + L-Homocysteine -> H+ + L-Methionine + 5,6,7,8-Tetrahydrofolate in the cytoplasm. methionine synthase (EC 2.1.1.13), encoded by SCI46.02c [SCO1657].
- 2 H+ + 5,10-Methylenetetrahydrofolate + NADPH -> 5-Methyltetrahydrofolate + NADP+ in the cytoplasm. Methylenetetrahydrofolate reductase (NADPH) (EC 1.5.1.20), encoded by SCO2103.
- 10-Formyltetrahydrofolate + L-Methionyl-tRNA (Met) -> N-Formylmethionyl-tRNA + H+ + 5,6,7,8-Tetrahydrofolate in the cytoplasm. Methionyl-tRNA formyltransferase (EC 2.1.2.9), encoded by SCO0499 or fmt [SCO1473].
- H2O + 5,10-Methenyltetrahydrofolate -> 5-Formyltetrahydrofolate + H+ in the cytoplasm. Tetrahydrofolate aminomethyltransferase (EC 2.1.2.10), encoded by gcvT [SCO5472].